CASP6: pathway-derived functional interactions
Reactome functional interaction network. Organism: Homo sapiens.

- CASP6 acts on [activation, catalysis] LMNA, LMNB1, SATB1, VIM.
- CASP6 acts on [activation] AAG1, APP, EIF3A, EIF4A1, EIF4E, KRT18, LMNB2, NUMA1, PTBP1, PTK2, TFAP2A, TOP1.
- CASP6 is acted on by [activation] APAF1, BDNF, BIRC3, CASP2, CASP3, CASP8, CASP9, CASPASE-9C, NGF, NGFR, SORT1.
- CASP6 is functionally linked, without direction, to [same reaction] TNF.